EC 2.1.1.397: hydroxystrychnine O-methyltransferase

Class: Transferases (EC 2.-.-.-) > Transferring one-carbon groups (EC 2.1.-.-) > Methyltransferases (EC 2.1.1.-)
Reaction catalysed:
- 10-hydroxystrychnine + S-adenosyl-L-methionine = beta-colubrine + S-adenosyl-L-homocysteine + H(+)
Rhea reactions: 10-hydroxystrychnine + S-adenosyl-L-methionine = beta-colubrine + S-adenosyl-L-homocysteine + H(+) (RHEA:80935); 11-demethylbrucine + S-adenosyl-L-methionine = brucine + S-adenosyl-L-homocysteine + H(+) (RHEA:80943)
Comments:
- The enzyme, isolated from the tree Strychnos nux-vomica, participates in the biosynthesis of brucine.
- It can methylate 10-hydroxystrychnine, and, with lower efficiency, 11-hydroxystrychnine and 11-demethylbrucine.
Pathways recorded on its proteins:
- Alkaloid biosynthesis (1)

Swiss-Prot proteins (1 in 1 organisms):
- Strychnos nux-vomica (Poison nut) (Strychnine tree): OMT (P0DO86)
